Fatty acid beta-oxidation meta-pathway
Caenorhabditis elegans pathway, WikiPathways WP209
Classified as: fatty acid beta degradation pathway

List of genes involved in three beta-oxidation processes, aimed at statistical analysis.


Also drawn, without a connecting line: LPL; ech-6; T08G2.3; R11F4.1; ACADS; GK2; F54C8.1; T25G3.4 (gpdh-3); kat-1; T08B2.7 (ech-1.2); tpi-1; B0303.3 (hadb-1); C36A4.9 (acs-19); Y65B4BL.5 (acs-13); LLC1.3 (dld-1); F37C12.7 (acs-4); F54D5.7; acs-17; ACSL5; ACSL6; B0395.3; cpt-1; cka-1; cpt-2; dif-1; CPT1B; E04F6.5 (acdh-12); ACADL; LIPC; C46C11.1 (hosl-1); lipase (lipl-1); C05D11.7 (atgl-1)

Members (24): T08G2.3, acdh-12, atgl-1, lipl-1, F54C8.1, acs-4, ech-6, dld-1, F54D5.7, ech-1.2, B0395.3, gpdh-3, hadb-1, cpt-2, hosl-1, kat-1, R11F4.1, acs-17, cpt-1, cka-1, acs-19, acs-13, dif-1, tpi-1

Diagram labels: Beta Oxidation 1 MAPP; Beta Oxidation 2 MAPP; Beta Oxidation 3 MAPP; This MAPP is only present for statistical purpose,; to help evaluate all beta-oxidation MAPPS at once.; Omit the 3 individual sub-mapps from statistical; evaluation to prevent redundancy.